Pathway figure: The final common pathway for SIDS involves a failure to arouse and autoresuscitate in response to environmental challenge
Paper: The physiological determinants of Sudden Infant Death Syndrome,. Alfredo J. Garcia, et al. Respir Physiol Neurobiol. ;189(2):10.1016/j.resp.2013.05.032. PMC3812300, F3
Automatic matches of the figure's words to Mus musculus gene names (unchecked): Fina1, G6pc1, Sds

Caption: The final common pathway for SIDS involves a failure to arouse and autoresuscitate in response to environmental challenge. Many intrinsic and extrinsic factors increase SIDS susceptibility including gender, genetic polymorphisms, prenatal nicotine exposure, and temperature. These risk factors can directly alter the function of the preBötC and impair the ability of this network to generate sigh and gasping rhythms, as well as coordinate cardiorespiratory coupling between the preBötC and Nucleus Ambiguus. Thus, the function of the preBötC appears to be an important physiological determinant for SIDS.
